1-Acyl-sn-glycerol 3-phosphate (branched C19:0) (cpd15912) in ModelSEED biochemistry

formula C22H44O7P, charge -1, mass 451.0

BiGG 1msg3p

Formed in:
- 2 H+ + Glycerol-3-phosphate + 10methyl stearyoyl-ACP <=> ACP + 1-Acyl-sn-glycerol 3-phosphate (branched C19:0) (rxn10645)
Consumed in:
- 1-Acyl-sn-glycerol 3-phosphate (branched C19:0) + 10methyl stearyoyl-ACP <=> ACP + 1,2-sn-glycerol 3-phosphate (rxn10628)
- H+ + 1-Acyl-sn-glycerol 3-phosphate (branched C19:0) + 10methyl stearyoyl-ACP <=> ACP + 1-2-sn-glycerol-3-phosphate-C19-C19 (rxn13426)